Iodoacetates
Rattus norvegicus, Comparative Toxicogenomics Database, MeSH D007461

Iodoacetates results in decreased activity of protein:
- Aco2, Gapdh (PMID 22539072)

Iodoacetates results in increased expression of mRNA:
- Cacna2d1 (PMID 19664204)

Interactions in context:
- Iodoacetates inhibits the reaction [Adenosine Triphosphate results in increased expression of EGR1 mRNA] (PMID 10723097)
- Iodoacetates inhibits the reaction [Adenosine Triphosphate results in increased expression of FOS mRNA] (PMID 10723097)
- Iodoacetates inhibits the reaction [SLC39A10 protein results in increased uptake of Zinc] (PMID 16804107)

Effects on cell and tissue processes:
- [Iodoacetates co-treated with Antimycin A] results in increased cell death, in Retina, Microvessels (PMID 11840346)
- Nifedipine inhibits the reaction [[Iodoacetates co-treated with Antimycin A] results in increased cell death], in Retina, Microvessels (PMID 11840346)
- Pinacidil inhibits the reaction [[Iodoacetates co-treated with Antimycin A] results in increased cell death], in Retina, Microvessels (PMID 11840346)
- Iodoacetates results in decreased glycolytic process, in Myocytes, Cardiac, Cells, Cultured (PMID 9769226)
- Iodoacetates inhibits the reaction [Glucose results in increased translation], in Testis, Spermatids (PMID 7251582)
